A compound

Properties:
Formula: C8H6ClN
Exact mass: 151.0189
Mol weight: 151.59

Reactions:
this compound + 2 H2O <=> 4-Chlorophenylacetate + Ammonia (R04140, EC 3.5.5.5)

The compound described above: 4-Chlorophenylacetonitrile
KEGG compound C03679
Also called: 4-Chlorobenzyl cyanide

Cross-references:
CAS: 140-53-4
PubChem: 6454
ChEBI: 17346
J-GLOBAL: J38.178K
